Automatic matches of the figure's words to Homo sapiens gene names (unchecked): CXCL1, CXCR2, S100A8, TLR4, NRF1

Caption: In response to I/R injury, neutrophils migrate from the circulation to the injured heart in response to CXCL and release S100A8/A9. The heterodimeric complex binds to RAGE on the surface of immune cells and stimulates immune cells to secrete inflammatory cytokines by activating the NF-κB signaling pathway. On the other hand, S100A8/A9 interacts with TLR-4 to inhibit NDUFs gene expression by suppressing the PGC-1/NRF1 signaling pathway, which decreases cardiac mitochondria electron transport chain (ETC) complex I activity. Mitochondrial dysfunction eventually leads to the death of cardiomyocytes.
Paper: S100A8/A9 in Myocardial Infarction: A Promising Biomarker and Therapeutic Target. ZhuLan Cai, et al. Front Cell Dev Biol. 2020;8:603902. PMC7688918, F3
Pathway figure: In response to I/R injury, neutrophils migrate from the circulation to the injured heart in response to CXCL and release S100A8/A9
